Organism: Myxococcus xanthus (strain DK1622)

Sub-pathway: deamido-NAD(+) from nicotinate D-ribonucleotide
Step 1 of 1: Probable nicotinate-nucleotide adenylyltransferase, gene nadD (MXAN_4185), UniProt Q1D4R3, EC 2.7.7.18
  nicotinate beta-D-ribonucleotide + ATP + H(+) = deamido-NAD(+) + diphosphate [RHEA:22860]
  Function: Catalyzes the reversible adenylation of nicotinate mononucleotide (NaMN) to nicotinic acid adenine dinucleotide (NaAD).
  Evidence for the pathway: by sequence model

Sub-pathway: quinolinate from L-kynurenine
Step 1 of 3: Kynurenine 3-monooxygenase, gene kmo (MXAN_0916), UniProt Q1DDU6, EC 1.14.13.9
  L-kynurenine + NADPH + O2 + H(+) = 3-hydroxy-L-kynurenine + NADP(+) + H2O [RHEA:20545]
  Cofactors: FAD
  Evidence for the pathway: by sequence model
Step 2 of 3: Kynureninase, gene kynU (MXAN_0917), UniProt Q1DDU5, EC 3.7.1.3
  L-kynurenine + H2O = anthranilate + L-alanine + H(+) [RHEA:16813]
  3-hydroxy-L-kynurenine + H2O = 3-hydroxyanthranilate + L-alanine + H(+) [RHEA:25143]
  Cofactors: pyridoxal 5'-phosphate
  Evidence for the pathway: by sequence model

Pathway: NAD(+) biosynthesis (cofactor biosynthesis) in Myxococcus xanthus (strain DK1622).
